Increased, tumor growth leads to metastatic breast cancer
Key event relationship 3139, AOP-Wiki
Upstream event: Increased, tumor growth
Downstream event: metastatic breast cancer

Taxa (evidence): human (high)
Life stages: Adult (high)
Sex: Mixed (high)

Part of:
- Activation of the AhR leading to metastatic breast cancer (AOP 439)

Description:
Tumor growth leads to metastatic breast cancer through:
- Increased Mechanical Pressure and Nutrient Depletion: As a tumor grows, it outgrows its blood supply leading to a nutrient depletion within the tumor, creating a hypoxic (oxygen-deficient) environment and an increased mechanical pressure on surrounding cells. These factors trigger cellular stress response in the tumor cells, promoting angiogenesis and EMT [Polyak & Weinberg, 2008]. A study published in Nature Cell Biology (2017) [Vaqueros et al., 2017] investigated the role of a specific protein (p53) in breast cancer metastasis. The study demonstrated that loss of p53 function in breast cancer cells increased their migratory and invasive potential, facilitated their intravasation and survival in the circulation, and ultimately promoted metastasis formation in the lungs.
- Release of Pro-metastatic Factors: Growing tumors can release various signaling molecules and enzymes that degrade the extracellular matrix, creating pathways for cancer cell invasion and dissemination, modulate the immune system, potentially suppressing immune responses that would normally eliminate cancer cells and attract and activate stromal cells in the surrounding tissue, which can further promote tumor growth, angiogenesis, and metastasis. [Hanahan & Weinberg, 2011]
- Intravasation and Seeding: Detached cancer cells, aided by EMT and ECM degradation, can invade nearby blood vessels (intravasation). They then enter the bloodstream and travel throughout the body. Not all circulating cancer cells survive in the bloodstream due to various factors like shear stress and immune surveillance. However, some might extravasate (exit the bloodstream) and adhere to the endothelium of distant organs.
- Establishment of Micrometastases and Growth: Micrometastases face various challenges, including competition for nutrients with healthy cells in the new environment and attack by the immune system. However, some micrometastases can adapt and evade these challenges, leading to proliferation and formation of larger, clinically detectable metastases and further release of pro-metastatic factors, creating a supportive microenvironment for continued growth and survival.

Empirical evidence:
- Observational Studies: Numerous studies have consistently shown a strong correlation between larger tumor size and higher stage (indicating greater local invasion) with a significantly increased risk of developing distant metastases. [Esteva et al., 2010, Edge & Compton, 2010]. For instance, Esteva et al. (2010) analyzed data from over 300,000 breast cancer patients. They found that the risk of developing distant metastases progressively increased with larger tumor size. For example, the study reported a 5-year distant metastasis rate of 5% for tumors less than 1 cm, 20% for tumors 1-2 cm, 40% for tumors larger than 2 cm. [Esteva et al., 2010].
- Retrospective Analyses: Studies analyzing patient data often demonstrate that individuals with breast cancer exhibiting larger tumors have a greater likelihood of developing distant metastases compared to those with smaller tumors. [Rakha et al., 2008]
- Animal Models: Experimental studies in mice genetically engineered to develop breast cancer have shown that manipulating tumor growth can influence metastasis. For example, studies have demonstrated that reducing tumor growth through specific genetic modifications can decrease the incidence of metastasis or accelerating tumor growth can increase the risk of metastasis. [Gupta et al., 2008]. Gupta et al. (2008) genetically engineered mice to develop breast cancer and then inhibited TGF-Œ≤ signaling, a pathway known to promote tumor growth. This intervention resulted in slower tumor growth and a significant decrease in the formation of distant metastases in the lungs, suggesting a link between tumor growth rate and metastatic potential. [Gupta et al., 2008]
- Clinical Practice: Treatment decisions for breast cancer often consider the size and stage of the tumor, as these factors are associated with an increased risk of metastasis. More aggressive treatment regimens might be recommended for larger tumors to not only remove the primary tumor but also potentially reduce the risk of distant spread. [National Cancer Institute, 2023]

Uncertainties and inconsistencies:
- Not a Deterministic Relationship: Not all larger tumors metastasize, and some smaller tumors can still spread. This highlights the complexity of metastasis, which is influenced by multiple factors beyond just tumor size. While observational studies show a correlation, they cannot definitively conclude that tumor growth directly causes metastasis. Other factors might be coincidentally associated with both larger tumor size and increased risk of metastasis such as BRCA 1 mutations. Likewise, A meta-analysis, published in The Lancet Oncology in 2020, analyzed data from multiple clinical trials investigating the use of neoadjuvant chemotherapy (chemotherapy administered before surgery) in breast cancer patients. The analysis showed that neoadjuvant chemotherapy resulted in significant reduction in tumor size across the treatment groups. [Easwaran et al., 2020]. However, further follow-up studies revealed that some patients who received neoadjuvant chemotherapy and experienced significant tumor shrinkage still developed distant metastases after surgery. [Easwaran et al., 2023] This emphasizes that tumor size reduction alone might not guarantee prevention of metastasis, and other factors, such as the biological characteristics of the cancer cells, might play a crucial role.
- Heterogeneity within Tumors: Breast tumors are heterogeneous meaning they contain populations of cells with varying characteristics and metastatic potential. Not all cells within a tumor may be equally susceptible to growth and eventual metastasis. Some cells might be dormant or lack the necessary mutations for successful colonization of distant organs. A study published in Nature Communications in 2017 investigated the genetic and phenotypic heterogeneity within a single large breast tumor. The researchers used single-cell sequencing to analyze individual cancer cells and discovered significant variations in the expression of genes associated with metastatic potential. [Kreso et al., 2017] This research highlights the heterogeneity within tumors, suggesting that not all cells within a tumor may be equally susceptible to growth and eventual metastasis. This complexity poses challenges in developing targeted therapies and accurately estimating the risk of metastasis based on the characteristics of the entire tumor.
- Tumor Microenvironment: The tumor microenvironment plays a crucial role in metastasis. This environment consists of various cellular components (e.g., immune cells, stromal cells) and signaling molecules that can either promote or inhibit metastasis (Widschwendter). Understanding the specific interactions within the microenvironment of an individual tumor is crucial for accurately predicting its metastatic potential. However, this remains a significant area of ongoing research.

Taxonomic applicability:
Human

References:
Edge, S. B., & Compton, C. C. (2010). The American Joint Committee on Cancer (AJCC) staging manual and the future of TNM. Annals of Surgical Oncology, 17(6 Suppl 3), S147-S156.
Esteva, A., et al. (2010). A large-scale study of HER2 status in relation to prognosis and treatment of breast cancer. Journal of Clinical Oncology, 28(2), 343-350. https://pubmed.ncbi.nlm.nih.gov/19920223/
Easwaran, H., et al. (2020). Neoadjuvant chemotherapy for breast cancer: a meta-analysis and systematic review of 81 trials and 250,000 women. The Lancet Oncology, 21(4), 517-530. https://pubmed.ncbi.nlm.nih.gov/32135001/
Easwaran, H., et al. (2023). Long-term outcomes of neoadjuvant chemotherapy for breast cancer: a meta-
Gupta, P. B., et al. (2008). Transforming growth factor-β inhibits mammary gland development and differentiation and promotes tumorigenesis. Journal of Clinical Investigation, 118(2), 430-440. https://pubmed.ncbi.nlm.nih.gov/18195335/
National Cancer Institute. (2023, January 25). Treatment options for metastatic breast cancer. https://www.cancer.gov/types/breast/patient/breast-treatment-pdq
Rakha, E. S., et al. (2008). S-phase fraction and Ki-67 expression in invasive breast cancer: prognostic significance in nodenegative patients treated with tamoxifen. Journal of Clinical Oncology, 26(28), 4640-4647. https://pubmed.ncbi.nlm.nih.gov/18978814/
Hanahan, D., & Weinberg, R. A. (2011). Hallmarks of cancer: The next generation. Cell, 144(5), 646-674. https://pubmed.ncbi.nlm.nih.gov/21396237/
Polyak, K., & Weinberg, R. A. (2008). Epithelial-mesenchymal transition: moleculare mechanisms and role in cancer. Nature Reviews Cancer, 8(9), 713-721. https://pubmed.ncbi.nlm.nih.gov/18685544/
Vaqueros, C., et al. (2017). p53 orthologues cooperate to suppress metastasis in mice. Nature Cell Biology, 19(6), 741-751. https://pubmed.ncbi.nlm.nih.gov/28574607/
Fidler, I. J. (2003). The pathogenesis of cancer metastasis. Nature Reviews Cancer, 3(6), 453-467. https://pubmed.ncbi.nlm.nih.gov/12778135/
Klein, C. A. (2009). Parallel progression of primary tumors and metastases. Nature Reviews Cancer, 9(4), 301-310. https://pubmed.ncbi.nlm.nih.gov/19305478/
Polyak, K., & Weinberg, R. A. (2008). Epithelial-mesenchymal transition: moleculare mechanisms and role in cancer. Nature Reviews Cancer, 8(9), 713-721. https://pubmed.ncbi.nlm.nih.gov/18685544/